miR-342-3p
Type: microRNA
Organism: Homo sapiens
Identifier: URS0000148B91_9606

Targets:
1. miR-342-3p (microRNA) destabilizes SOX12 by post transcriptional regulation. PMID 36120594